UBE2C: innate immunity interactions
Curated in InnateDB. Organism: Homo sapiens.

Complex of 4 interactors (ubiquitination reaction; TRIM23 as enzyme, UBA1 as enzyme, UBE2C as enzyme). enzymatic study, PMID 20724660